MNXR188107: GF4GL 3

Reaction: GDP (MNXM1103285) + Coenzyme ferredoxin 420-4 (MNXM5687) + phosphate (MNXM9) = GTP (MNXM1103553) + Coenzyme ferredoxin 420-3 (MNXM5686) + L-glutamate (MNXM741173)
Not balanced or not checked.

The same reaction in each source database:
- BiGG GF4GL_3 (GF4GL 3): GDP C10H12N5O11P2 + H+ + Phosphate + Coenzyme ferredoxin 420-4 = L-Glutamate + GTP C10H12N5O14P3 + Coenzyme ferredoxin 420-3
- ModelSEED rxn10528 (gamma-F420-3:gamma-L-glutamate ligase; GF4GL-3): L-Glutamate + GTP + coenzyme ferredoxin 420-3 = Phosphate + GDP + H+ + coenzyme ferredoxin 420-4
